Nucleotide Salvage Pathway in Escherichia coli ATCC 8739
Subsystem of iEcolC_1368, a genome-scale metabolic model of Escherichia coli ATCC 8739. It holds 140 reactions and 77 genes.

1. 2',3'-cyclic-nucleotide phosphodiesterase (UMP) (periplasm), EC 3.1.4.16
   2',3'-Cyclic UMP + H2O -> 3 UMP + H+  (periplasm)
   Genes: EcolC_3793

2. 3'-nucleotidase (UMP) (periplasm), EC 3.1.3.6
   3 UMP + H2O -> Phosphate + Uridine  (periplasm)
   Genes: EcolC_3793

3. 2',3'-cyclic-nucleotide phosphodiesterase (CMP) (periplasm), EC 3.1.4.16
   2',3'-Cyclic CMP + H2O -> 3 CMP + H+  (periplasm)
   Genes: EcolC_3793

4. 3'-nucleotidase (CMP) (periplasm), EC 3.1.3.6
   3 CMP + H2O -> Cytidine + Phosphate  (periplasm)
   Genes: EcolC_3793

5. 2',3'-cyclic-nucleotide phosphodiesterase (AMP) (periplasm), EC 3.1.4.16
   2',3'-Cyclic AMP + H2O -> 3 AMP + H+  (periplasm)
   Genes: EcolC_3793

6. 3'-nucleotidase (AMP) (periplasm), EC 3.1.3.6
   3 AMP + H2O -> Adenosine + Phosphate  (periplasm)
   Genes: EcolC_3793

7. 2',3'-cyclic-nucleotide phosphodiesterase (GMP) (periplasm), EC 3.1.4.16
   2',3'-Cyclic GMP + H2O -> Guanosine 3 phosphate + H+  (periplasm)
   Genes: EcolC_3793

8. 3'-nucleotidase (GMP) (periplasm), EC 3.1.3.6
   Guanosine 3 phosphate + H2O -> Guanosine + Phosphate  (periplasm)
   Genes: EcolC_3793

9. Adenylate kinase, EC 2.7.4.3
   AMP + ATP <-> 2 ADP  (cytosol)
   Genes: EcolC_3142

10. Adentylate kinase (GTP), EC 2.7.4.10, 2.7.4.4
   AMP + GTP <-> ADP + GDP  (cytosol)
   Genes: EcolC_3142

11. Adenylate cyclase, EC 4.6.1.1
   ATP -> CAMP + Diphosphate  (cytosol)
   Genes: EcolC_4201

12. 3',5'-cyclic-nucleotide phosphodiesterase, EC 3.1.4.53, 3.1.4.17
   CAMP + H2O -> AMP + H+  (cytosol)
   Genes: EcolC_2168

13. ADPribose diphosphatase, EC 3.6.1.13
   ADPribose + H2O -> AMP + 2 H+ + Alpha-D-Ribose 5-phosphate  (cytosol)
   Genes: EcolC_0316 or EcolC_0663

14. AMP nucleosidase, EC 3.2.2.4
   AMP + H2O -> Adenine + Alpha-D-Ribose 5-phosphate  (cytosol)
   Genes: EcolC_1661

15. Adenine deaminase, EC 3.5.4.2
   Adenine + H2O + H+ -> Hypoxanthine + Ammonium  (cytosol)
   Genes: EcolC_0034

16. Hypoxanthine dehydrogenase, EC 1.17.1.4
   H2O + Hypoxanthine + NAD+ -> H+ + NADH + Xanthine  (cytosol)
   Genes: EcolC_0842 and EcolC_0841 and EcolC_0840

17. Xanthine dehydrogenase, EC 1.17.1.4
   H2O + NAD+ + Xanthine -> H+ + NADH + Urate  (cytosol)
   Genes: EcolC_0842 and EcolC_0841 and EcolC_0840

18. Xanthine phosphoribosyltransferase, EC 2.4.2.8, 2.4.2.22
   5-Phospho-alpha-D-ribose 1-diphosphate + Xanthine -> Diphosphate + Xanthosine 5'-phosphate  (cytosol)
   Genes: EcolC_3343

19. 5'-nucleotidase (XMP), EC 3.1.3.5
   H2O + Xanthosine 5'-phosphate -> Phosphate + Xanthosine  (cytosol)
   Genes: EcolC_0968

20. Xanthosine hydrolase, EC 3.2.2.1
   H2O + Xanthosine -> D-Ribose + Xanthine  (cytosol)
   Genes: rihC

21. Purine-nucleoside phosphorylase (Xanthosine), EC 2.4.2.1, 2.4.2.-
   Phosphate + Xanthosine <-> Alpha-D-Ribose 1-phosphate + Xanthine  (cytosol)
   Genes: xapA

22. Purine-nucleoside phosphorylase (Adenosine), EC 2.4.2.1
   Adenosine + Phosphate <-> Adenine + Alpha-D-Ribose 1-phosphate  (cytosol)
   Genes: EcolC_3672

23. Adenine phosphoribosyltransferase, EC 2.4.2.8, 2.4.2.7
   Adenine + 5-Phospho-alpha-D-ribose 1-diphosphate -> AMP + Diphosphate  (cytosol)
   Genes: EcolC_3147

24. Purine-nucleoside phosphorylase (Deoxyadenosine), EC 2.4.2.1
   Deoxyadenosine + Phosphate <-> 2-Deoxy-D-ribose 1-phosphate + Adenine  (cytosol)
   Genes: EcolC_3672

25. Deoxyuridine phosphorylase, EC 2.4.2.3, 2.4.2.1, 2.4.2.4, 2.4.2.2
   Deoxyuridine + Phosphate <-> 2-Deoxy-D-ribose 1-phosphate + Uracil  (cytosol)
   Genes: EcolC_3674 or EcolC_3672

26. Purine-nucleoside phosphorylase (Deoxyguanosine), EC 2.4.2.1, 2.4.2.4
   Deoxyguanosine + Phosphate <-> 2-Deoxy-D-ribose 1-phosphate + Guanine  (cytosol)
   Genes: EcolC_3672

27. Purine-nucleoside phosphorylase (Deoxyinosine), EC 2.4.2.1, 2.4.2.4
   Deoxyinosine + Phosphate <-> 2-Deoxy-D-ribose 1-phosphate + Hypoxanthine  (cytosol)
   Genes: EcolC_3672

28. Thymidine phosphorylase, EC 2.4.2.4, 2.4.2.2
   Phosphate + Thymidine <-> 2-Deoxy-D-ribose 1-phosphate + Thymine  (cytosol)
   Genes: EcolC_3674

29. Hypoxanthine phosphoribosyltransferase (Hypoxanthine), EC 2.4.2.8
   Hypoxanthine + 5-Phospho-alpha-D-ribose 1-diphosphate -> IMP + Diphosphate  (cytosol)
   Genes: EcolC_3343 or EcolC_3534

30. 5'-nucleotidase (IMP), EC 3.1.3.5, 3.1.3.99
   H2O + IMP -> Inosine + Phosphate  (cytosol)
   Genes: EcolC_0968

31. Inosine hydrolase, EC 3.2.2.8, 3.2.2.2, 3.2.2.1
   H2O + Inosine -> Hypoxanthine + D-Ribose  (cytosol)
   Genes: rihC

32. Purine-nucleoside phosphorylase (Inosine), EC 2.4.2.15, 2.4.2.1
   Inosine + Phosphate <-> Hypoxanthine + Alpha-D-Ribose 1-phosphate  (cytosol)
   Genes: EcolC_3672

33. Purine-nucleoside phosphorylase (Guanosine), EC 2.4.2.15, 2.4.2.1
   Guanosine + Phosphate <-> Guanine + Alpha-D-Ribose 1-phosphate  (cytosol)
   Genes: EcolC_3672

34. Guanine deaminase, EC 3.5.4.3
   Guanine + H2O + H+ -> Ammonium + Xanthine  (cytosol)
   Genes: EcolC_0825

35. Guanine phosphoribosyltransferase, EC 2.4.2.8, 2.4.2.7, 2.4.2.22
   Guanine + 5-Phospho-alpha-D-ribose 1-diphosphate -> GMP + Diphosphate  (cytosol)
   Genes: EcolC_3343 or EcolC_3534

36. Guanylate kinase (GMP:ATP), EC 2.7.4.8
   ATP + GMP <-> ADP + GDP  (cytosol)
   Genes: EcolC_0063

37. 5'-nucleotidase (GMP), EC 3.1.3.5
   GMP + H2O -> Guanosine + Phosphate  (cytosol)
   Genes: EcolC_0968

38. Guanosine kinase, EC 2.7.1.73
   ATP + Guanosine -> ADP + GMP + H+  (cytosol)
   Genes: EcolC_3139

39. Pyrimidine-nucleoside phosphorylase (uracil), EC 2.4.2.3, 2.4.2.2
   Phosphate + Uridine <-> Alpha-D-Ribose 1-phosphate + Uracil  (cytosol)
   Genes: EcolC_4177

40. Dihydrouracil dehydrogenase (NAD), EC 1.3.1.1
   5,6-dihydrouracil + NAD+ <-> H+ + NADH + Uracil  (cytosol)
   Genes: EcolC_1501 and EcolC_1502

41. Pyrimidine oxygenase
   H+ + NADH + O2 + Uracil -> NAD+ + Ureidoacrylate peracid  (cytosol)
   Genes: EcolC_2583 and EcolC_2588

42. Peroxyureidoacrylate hydrolase, EC 3.5.1.110
   H2O + Ureidoacrylate peracid -> Carbamate + H+ + Peroxyaminoacrylate  (cytosol)
   Genes: EcolC_2584

43. Carbamate deaminase, EC 4.2.1.104, 3.5.1.110
   Carbamate + 2 H+ -> CO2 + Ammonium  (cytosol)
   Genes: none (spontaneous)

44. Peroxyaminoacrylate reductase
   NADH + Peroxyaminoacrylate -> 3-Aminoacrylate + H2O + NAD+  (cytosol)
   Genes: EcolC_2585

45. 3-aminoacrylate hydrolase, EC 3.5.1.-
   3-Aminoacrylate + H2O + H+ -> Malonate semialdehyde + Ammonium  (cytosol)
   Genes: EcolC_2586

46. Malonic semialdehyde reductase, EC 1.1.1.298, 1.1.1.-
   H+ + Malonate semialdehyde + NADPH -> 3-Hydroxypropanoate + NADP+  (cytosol)
   Genes: EcolC_2587 or EcolC_2119

47. Uracil phosphoribosyltransferase, EC 2.4.2.9
   5-Phospho-alpha-D-ribose 1-diphosphate + Uracil -> Diphosphate + UMP  (cytosol)
   Genes: EcolC_1178

48. 5'-nucleotidase (UMP), EC 3.1.3.5
   H2O + UMP -> Phosphate + Uridine  (cytosol)
   Genes: EcolC_0968 or EcolC_3683

49. Uridine kinase (GTP:Uridine), EC 2.7.1.48
   GTP + Uridine -> GDP + H+ + UMP  (cytosol)
   Genes: EcolC_1575

50. UMP kinase, EC 2.7.4.4, 2.7.4.22, 2.7.4.14
   ATP + UMP <-> ADP + UDP  (cytosol)
   Genes: EcolC_2686 or EcolC_3489

51. Insosine kinase, EC 2.7.1.73
   ATP + Inosine -> ADP + H+ + IMP  (cytosol)
   Genes: EcolC_3139

52. Ap4A synthetase, EC 2.7.7
   2 ATP + H+ -> P1,P4-Bis(5'-adenosyl) tetraphosphate + Diphosphate  (cytosol)
   Genes: EcolC_3898

53. Ap4A hydrolase, EC 3.6.1.41
   P1,P4-Bis(5'-adenosyl) tetraphosphate + H2O -> 2 ADP + 2 H+  (cytosol)
   Genes: EcolC_3606

54. Ap5A hydrolase, EC 3.6.1.61
   P1,P5-Bis(5'-adenosyl) pentaphosphate + H2O -> ADP + ATP + 2 H+  (cytosol)
   Genes: EcolC_3606

55. ATP amine hydrolysis (spontaneous), EC 3.5.4.17, 3.5.4.18
   ATP + H2O + H+ -> ITP + Ammonium  (cytosol)
   Genes: none (spontaneous)

56. Adentylate kinase (ITP)
   AMP + ITP <-> ADP + IDP  (cytosol)
   Genes: EcolC_3142

57. Nucleoside-triphosphatase (ITP), EC 3.6.1.5
   H2O + ITP -> H+ + IDP + Phosphate  (cytosol)
   Genes: EcolC_3849 or EcolC_3662

58. Nucleoside triphosphate pyrophosphorylase (itp), EC 3.6.1.8, 3.6.1.-, 3.6.1.9
   H2O + ITP -> H+ + IMP + Diphosphate  (cytosol)
   Genes: EcolC_0760

59. Guanylate cyclase, EC 4.6.1.2, 4.6.1.1
   GTP -> 3',5'-Cyclic GMP + Diphosphate  (cytosol)

60. 3',5'-cyclic-nucleotide phosphodiesterase, EC 3.1.4.35, 3.1.4.17
   3',5'-Cyclic GMP + H2O -> GMP + H+  (cytosol)
   Genes: EcolC_2168

61. CMP nucleosidase, EC 3.2.2.10
   CMP + H2O -> Cytosine + Alpha-D-Ribose 5-phosphate  (cytosol)

62. Cytosine deaminase, EC 3.5.4.1
   Cytosine + H2O + H+ -> Ammonium + Uracil  (cytosol)
   Genes: EcolC_3288

63. Cytidylate kinase (CMP), EC 2.7.4.25, 2.7.4.14
   ATP + CMP <-> ADP + CDP  (cytosol)
   Genes: EcolC_2686

64. Nucleoside-diphosphate kinase (ATP:CDP), EC 2.7.4.6
   ATP + CDP <-> ADP + CTP  (cytosol)
   Genes: EcolC_1159 or EcolC_3142

65. Nucleoside-triphosphatase (CTP), EC 3.6.1.5, 3.6.1.15
   CTP + H2O -> CDP + H+ + Phosphate  (cytosol)
   Genes: EcolC_3849

66. Ribonucleoside-diphosphate reductase (CDP), EC 1.17.4.1
   CDP + Reduced thioredoxin -> DCDP + H2O + Oxidized thioredoxin  (cytosol)
   Genes: ((EcolC_1417 and EcolC_1416) and EcolC_4222) or ((EcolC_1417 and EcolC_1416) and EcolC_1095)

67. Cytidylate kinase (dCMP), EC 2.7.4.13, 2.7.4.14, 2.7.4.25
   ATP + DCMP <-> ADP + DCDP  (cytosol)
   Genes: EcolC_2686

68. Nucleoside-diphosphate kinase (ATP:dCDP), EC 2.7.4.6
   ATP + DCDP <-> ADP + DCTP  (cytosol)
   Genes: EcolC_3142 or EcolC_1159

69. DCTP deaminase, EC 3.5.4.13
   DCTP + H2O + H+ -> DUTP + Ammonium  (cytosol)
   Genes: EcolC_1576

70. DUTP diphosphatase, EC 3.6.1.-, 3.6.1.23, 3.6.1.9
   DUTP + H2O -> DUMP + H+ + Diphosphate  (cytosol)
   Genes: EcolC_0071 or EcolC_1398

71. 5'-nucleotidase (dUMP), EC 3.1.3.5, 3.1.3.89
   DUMP + H2O -> Deoxyuridine + Phosphate  (cytosol)
   Genes: EcolC_1361 or EcolC_0968 or EcolC_3683

72. Deoxyuridine kinase (ATP:Deoxyuridine), EC 2.7.1.145, 2.7.1.21
   ATP + Deoxyuridine -> ADP + DUMP + H+  (cytosol)
   Genes: EcolC_2389

73. Thymidylate synthase, EC 2.1.1.45
   DUMP + 5,10-Methylenetetrahydrofolate -> 7,8-Dihydrofolate + DTMP  (cytosol)
   Genes: EcolC_0888

74. DTMP kinase, EC 2.7.4.13, 2.7.4.12, 2.7.4.9
   ATP + DTMP <-> ADP + DTDP  (cytosol)
   Genes: EcolC_2503

75. Nucleoside-diphosphate kinase (ATP:dTDP), EC 2.7.4.6
   ATP + DTDP <-> ADP + DTTP  (cytosol)
   Genes: EcolC_3142 or EcolC_1159

76. Nucleoside triphosphate pyrophosphorylase (dttp), EC 3.6.1.19, 3.6.1.9
   DTTP + H2O -> DTMP + H+ + Diphosphate  (cytosol)
   Genes: EcolC_0931 or EcolC_1398

77. 5'-nucleotidase (dTMP), EC 3.1.3.35, 3.1.3.89, 3.1.3.5
   DTMP + H2O -> Phosphate + Thymidine  (cytosol)
   Genes: EcolC_1361 or EcolC_0968 or EcolC_3683

78. Thymidine kinase (ATP:thymidine), EC 2.7.1.145, 2.7.1.21
   ATP + Thymidine -> ADP + DTMP + H+  (cytosol)
   Genes: EcolC_2389

79. Uridylate kinase (dUMP), EC 2.7.4.13, 2.7.4.4, 2.7.4.9
   ATP + DUMP <-> ADP + DUDP  (cytosol)
   Genes: EcolC_3489

80. Nucleoside-diphosphate kinase (ATP:dUDP), EC 2.7.4.6
   ATP + DUDP <-> ADP + DUTP  (cytosol)
   Genes: EcolC_1159 or EcolC_3142

81. Nucleoside triphosphate pyrophosphorylase (dctp), EC 3.6.1.9, 3.6.1.12, 3.6.1.65
   DCTP + H2O -> DCMP + H+ + Diphosphate  (cytosol)
   Genes: EcolC_0931 or EcolC_1398 or EcolC_1873

82. 5'-nucleotidase (dCMP), EC 3.1.3.5, 3.1.3.89
   DCMP + H2O -> Deoxycytidine + Phosphate  (cytosol)
   Genes: EcolC_0968 or EcolC_1361

83. Deoxycytidine deaminase, EC 3.5.4.5
   Deoxycytidine + H2O + H+ -> Deoxyuridine + Ammonium  (cytosol)
   Genes: EcolC_1505

84. Ribonucleoside-diphosphate reductase (CDP) (glutaredoxin)
   CDP + Glutaredoxin (reduced) -> DCDP + Glutaredoxin (oxidized) + H2O  (cytosol)
   Genes: (EcolC_2747 and (EcolC_1031 and EcolC_1030)) or (EcolC_0098 and (EcolC_1031 and EcolC_1030)) or (EcolC_1975 and (EcolC_1031 and EcolC_1030)) or (EcolC_2536 and (EcolC_1031 and EcolC_1030))

85. Nucleoside triphosphate pyrophosphorylase (ctp), EC 3.6.1.8, 3.6.1.9, 3.6.1.65
   CTP + H2O -> CMP + H+ + Diphosphate  (cytosol)
   Genes: EcolC_1873 or EcolC_0931

86. Ribonucleoside-triphosphate reductase (CTP) (flavodoxin)
   CTP + 2 Flavodoxin reduced + 2 H+ -> DCTP + 2 Flavodoxin semi oxidized + H2O  (cytosol)
   Genes: (EcolC_2972 and EcolC_4094 and EcolC_3773 and EcolC_3774) or (EcolC_0814 and EcolC_4094 and EcolC_3773 and EcolC_3774) or (EcolC_2972 and EcolC_3773) or (EcolC_0814 and EcolC_3773)

87. Gp4G hydrolase
   P1,P4-Bis(5'-guanosyl) tetraphosphate + H2O -> 2 GDP + 2 H+  (cytosol)
   Genes: EcolC_3606

88. GTP amine hydrolysis (spontaneous)
   GTP + H2O + H+ -> Ammonium + XTP  (cytosol)
   Genes: none (spontaneous)

89. Nucleoside-triphosphatase (XTP), EC 3.6.1
   H2O + XTP -> H+ + Phosphate + XDP  (cytosol)
   Genes: EcolC_3662

90. Nucleoside triphosphate pyrophosphorylase (xtp), EC 3.6.1.66, 3.6.1.-
   H2O + XTP -> H+ + Diphosphate + Xanthosine 5'-phosphate  (cytosol)
   Genes: EcolC_0760

91. Nicotinate-nucleotide adenylyltransferase, EC 2.7.7.18, 2.7.7.1
   ATP + H+ + Nicotinate D-ribonucleotide <-> Deamino-NAD+ + Diphosphate  (cytosol)
   Genes: EcolC_3006

92. 5'-nucleotidase (XMP), EC 3.1.3.5
   H2O + Xanthosine 5'-phosphate -> Phosphate + Xanthosine  (periplasm)
   Genes: EcolC_3136 or EcolC_3972

93. 5'-nucleotidase (IMP), EC 3.1.3.5, 3.1.3.99
   H2O + IMP -> Inosine + Phosphate  (periplasm)
   Genes: EcolC_3136 or EcolC_3972

94. Nucleoside-diphosphate kinase (ATP:GDP), EC 2.7.4.6
   ATP + GDP <-> ADP + GTP  (cytosol)
   Genes: EcolC_3142 or EcolC_1159

95. 5'-nucleotidase (dIMP) (periplasm)
   DIMP C10H12N4O7P + H2O -> Deoxyinosine + Phosphate  (periplasm)
   Genes: EcolC_3136 or EcolC_3972

96. Nucleoside-diphosphate kinase (ATP:UDP), EC 2.7.4.6
   ATP + UDP <-> ADP + UTP  (cytosol)
   Genes: EcolC_3142 or EcolC_1159

97. Nucleoside triphosphate pyrophosphorylase (utp), EC 3.6.1.8, 3.6.1.9
   H2O + UTP -> H+ + Diphosphate + UMP  (cytosol)
   Genes: EcolC_0931

98. Ribonucleoside-triphosphate reductase (UTP) (flavodoxin)
   2 Flavodoxin reduced + 2 H+ + UTP -> DUTP + 2 Flavodoxin semi oxidized + H2O  (cytosol)
   Genes: (EcolC_2972 and EcolC_4094 and EcolC_3773 and EcolC_3774) or (EcolC_0814 and EcolC_4094 and EcolC_3773 and EcolC_3774) or (EcolC_2972 and EcolC_3773) or (EcolC_0814 and EcolC_3773)

99. 5'-nucleotidase (dUMP), EC 3.1.3.5, 3.1.3.89
   DUMP + H2O -> Deoxyuridine + Phosphate  (periplasm)
   Genes: EcolC_3136 or EcolC_3972

100. 5'-nucleotidase (UMP), EC 3.1.3.5
   H2O + UMP -> Phosphate + Uridine  (periplasm)
   Genes: EcolC_3136 or EcolC_3972

101. 5'-nucleotidase (dCMP), EC 3.1.3.5, 3.1.3.89
   DCMP + H2O -> Deoxycytidine + Phosphate  (periplasm)
   Genes: EcolC_3136 or EcolC_3972

102. 5'-nucleotidase (CMP), EC 3.1.3.5, 3.1.3.91
   CMP + H2O -> Cytidine + Phosphate  (cytosol)
   Genes: EcolC_0968

103. Cytidine deaminase, EC 3.5.4.5
   Cytidine + H2O + H+ -> Ammonium + Uridine  (cytosol)
   Genes: EcolC_1505

104. Cytidine kinase (GTP), EC 2.7.1.48, 2.7.1.213
   Cytidine + GTP -> CMP + GDP + H+  (cytosol)
   Genes: EcolC_1575

105. 5'-nucleotidase (CMP), EC 3.1.3.5, 3.1.3.91
   CMP + H2O -> Cytidine + Phosphate  (periplasm)
   Genes: EcolC_3136 or EcolC_3972

106. 5'-nucleotidase (dTMP), EC 3.1.3.35, 3.1.3.89, 3.1.3.5
   DTMP + H2O -> Phosphate + Thymidine  (periplasm)
   Genes: EcolC_3136 or EcolC_3972

107. 5'-nucleotidase (dAMP), EC 3.1.3.5, 3.1.3.89
   DAMP + H2O -> Deoxyadenosine + Phosphate  (periplasm)
   Genes: EcolC_3136 or EcolC_3972

108. 5'-nucleotidase (AMP), EC 3.1.3.5
   AMP + H2O -> Adenosine + Phosphate  (cytosol)
   Genes: EcolC_0968

109. Adenosine deaminase, EC 3.5.4.4
   Adenosine + H2O + H+ -> Inosine + Ammonium  (cytosol)
   Genes: EcolC_2007

110. Adenosine kinase, EC 2.7.1.74, 2.7.1.20
   Adenosine + ATP -> ADP + AMP + H+  (cytosol)
   Genes: EcolC_3142

111. 5'-nucleotidase (AMP), EC 3.1.3.5
   AMP + H2O -> Adenosine + Phosphate  (periplasm)
   Genes: EcolC_3136 or EcolC_3972

112. 5'-nucleotidase (dGMP), EC 3.1.3.5, 3.1.3.89
   DGMP + H2O -> Deoxyguanosine + Phosphate  (periplasm)
   Genes: EcolC_3136 or EcolC_3972

113. Nucleoside-triphosphatase (GTP), EC 3.6.1.5, 3.6.5.5, 3.6.1.15, 3.6.5.3, 3.6.5.1, 3.6.5.2, 3.6.5.6, 3.6.5.4
   GTP + H2O -> GDP + H+ + Phosphate  (cytosol)
   Genes: EcolC_3849

114. Nucleoside-triphosphatase (GTP) (periplasm), EC 3.6.1.5, 3.6.5.5, 3.6.1.15, 3.6.5.3, 3.6.5.1, 3.6.5.2, 3.6.5.6, 3.6.5.4
   GTP + H2O -> GDP + H+ + Phosphate  (periplasm)
   Genes: EcolC_2616

115. 5'-nucleotidase (GMP), EC 3.1.3.5
   GMP + H2O -> Guanosine + Phosphate  (periplasm)
   Genes: EcolC_3136 or EcolC_3972

116. Nucleoside triphosphate pyrophosphorylase (gtp), EC 3.6.1.8, 3.6.1.-, 3.6.1.9
   GTP + H2O -> GMP + H+ + Diphosphate  (cytosol)
   Genes: EcolC_3558 or EcolC_0931

117. Nucleoside triphosphate pyrophosphorylase (atp), EC 3.6.1.8, 3.6.1.9
   ATP + H2O -> AMP + H+ + Diphosphate  (cytosol)
   Genes: EcolC_0931

118. Nucleoside triphosphate tripolyhydrolase
   GTP + H2O -> Guanosine + Inorganic triphosphate  (cytosol)
   Genes: EcolC_3499

119. Ribonucleoside-diphosphate reductase (ADP), EC 1.17.4.1
   ADP + Reduced thioredoxin -> DADP + H2O + Oxidized thioredoxin  (cytosol)
   Genes: ((EcolC_1417 and EcolC_1416) and EcolC_1095) or ((EcolC_1417 and EcolC_1416) and EcolC_4222)

120. Deoxyadenylate kinase, EC 2.7.4.11, 2.7.4.13, 2.7.4.3
   ATP + DAMP <-> ADP + DADP  (cytosol)
   Genes: EcolC_3142

121. Nucleoside-diphosphate kinase (ATP:dADP), EC 2.7.4.6
   ATP + DADP <-> ADP + DATP  (cytosol)
   Genes: EcolC_3142 or EcolC_1159

122. DATP amine hydrolysis (spontaneous)
   DATP + H2O + H+ -> DITP(4-) + Ammonium  (cytosol)
   Genes: none (spontaneous)

123. Nucleoside-triphosphatase (dITP)
   DITP(4-) + H2O -> DIDP; 2'-deoxyinosine-5'-diphosphate(3-) + H+ + Phosphate  (cytosol)
   Genes: EcolC_3662

124. Nucleoside triphosphate pyrophosphorylase (ditp), EC 3.6.1.66, 3.6.1.-
   DITP(4-) + H2O -> DIMP C10H12N4O7P + H+ + Diphosphate  (cytosol)
   Genes: EcolC_0760

125. 5'-nucleotidase (dIMP)
   DIMP C10H12N4O7P + H2O -> Deoxyinosine + Phosphate  (cytosol)
   Genes: EcolC_1361 or EcolC_0968

126. Nucleoside triphosphate pyrophosphorylase (datp), EC 3.6.1.19, 3.6.1.9
   DATP + H2O -> DAMP + H+ + Diphosphate  (cytosol)
   Genes: EcolC_0931 or EcolC_1767

127. 5'-nucleotidase (dAMP), EC 3.1.3.5, 3.1.3.89
   DAMP + H2O -> Deoxyadenosine + Phosphate  (cytosol)
   Genes: EcolC_1361 or EcolC_0968

128. Deoxyadenosine deaminase, EC 3.5.4.4
   Deoxyadenosine + H2O + H+ -> Deoxyinosine + Ammonium  (cytosol)
   Genes: EcolC_2007

129. Ribonucleoside-diphosphate reductase (ADP) (glutaredoxin)
   ADP + Glutaredoxin (reduced) -> DADP + Glutaredoxin (oxidized) + H2O  (cytosol)
   Genes: (EcolC_2536 and (EcolC_1031 and EcolC_1030)) or (EcolC_0098 and (EcolC_1031 and EcolC_1030)) or (EcolC_1975 and (EcolC_1031 and EcolC_1030)) or (EcolC_2747 and (EcolC_1031 and EcolC_1030))

130. Ribonucleoside-diphosphate reductase (GDP), EC 1.17.4.1
   GDP + Reduced thioredoxin -> DGDP + H2O + Oxidized thioredoxin  (cytosol)
   Genes: ((EcolC_1417 and EcolC_1416) and EcolC_4222) or ((EcolC_1417 and EcolC_1416) and EcolC_1095)

131. Deoxyguanylate kinase (dGMP:ATP), EC 2.7.4.13, 2.7.4.12, 2.7.4.8
   ATP + DGMP <-> ADP + DGDP  (cytosol)
   Genes: EcolC_0063

132. Nucleoside-diphosphate kinase (ATP:dGDP), EC 2.7.4.6
   ATP + DGDP <-> ADP + DGTP  (cytosol)
   Genes: EcolC_3142 or EcolC_1159

133. Nucleoside triphosphate pyrophosphorylase (dgtp), EC 3.6.1.-, 3.6.1.19, 3.6.1.9
   DGTP + H2O -> DGMP + H+ + Diphosphate  (cytosol)
   Genes: EcolC_3558 or EcolC_0931

134. 5'-nucleotidase (dGMP), EC 3.1.3.5, 3.1.3.89
   DGMP + H2O -> Deoxyguanosine + Phosphate  (cytosol)
   Genes: EcolC_1361 or EcolC_0968

135. Nucleoside triphosphate tripolyhydrolase, EC 3.1.5.1
   DGTP + H2O -> Deoxyguanosine + Inorganic triphosphate  (cytosol)
   Genes: EcolC_3499

136. Ribonucleoside-diphosphate reductase (GDP) (glutaredoxin)
   GDP + Glutaredoxin (reduced) -> DGDP + Glutaredoxin (oxidized) + H2O  (cytosol)
   Genes: (EcolC_2747 and (EcolC_1031 and EcolC_1030)) or (EcolC_0098 and (EcolC_1031 and EcolC_1030)) or (EcolC_2536 and (EcolC_1031 and EcolC_1030)) or (EcolC_1975 and (EcolC_1031 and EcolC_1030))

137. Ribonucleoside-diphosphate reductase (UDP), EC 1.17.4.1
   Reduced thioredoxin + UDP -> DUDP + H2O + Oxidized thioredoxin  (cytosol)
   Genes: ((EcolC_1417 and EcolC_1416) and EcolC_4222) or ((EcolC_1417 and EcolC_1416) and EcolC_1095)

138. Ribonucleoside-diphosphate reductase (UDP) (glutaredoxin)
   Glutaredoxin (reduced) + UDP -> DUDP + Glutaredoxin (oxidized) + H2O  (cytosol)
   Genes: (EcolC_2747 and (EcolC_1031 and EcolC_1030)) or (EcolC_2536 and (EcolC_1031 and EcolC_1030)) or (EcolC_0098 and (EcolC_1031 and EcolC_1030)) or (EcolC_1975 and (EcolC_1031 and EcolC_1030))

139. Ribonucleoside-triphosphate reductase (ATP) (flavodoxin)
   ATP + 2 Flavodoxin reduced + 2 H+ -> DATP + 2 Flavodoxin semi oxidized + H2O  (cytosol)
   Genes: (EcolC_2972 and EcolC_4094 and EcolC_3773 and EcolC_3774) or (EcolC_0814 and EcolC_4094 and EcolC_3773 and EcolC_3774) or (EcolC_2972 and EcolC_3773) or (EcolC_0814 and EcolC_3773)

140. Ribonucleoside-triphosphate reductase (GTP) (flavodoxin)
   2 Flavodoxin reduced + GTP + 2 H+ -> DGTP + 2 Flavodoxin semi oxidized + H2O  (cytosol)
   Genes: (EcolC_2972 and EcolC_4094 and EcolC_3773 and EcolC_3774) or (EcolC_0814 and EcolC_4094 and EcolC_3773 and EcolC_3774) or (EcolC_2972 and EcolC_3773) or (EcolC_0814 and EcolC_3773)

Genes: EcolC_3793, EcolC_2586, EcolC_2007, EcolC_0034, EcolC_3142, EcolC_4201, EcolC_0316, EcolC_0663, EcolC_3147, EcolC_1661, EcolC_3606, EcolC_3898, EcolC_1505, EcolC_1575, EcolC_2686, EcolC_3288, EcolC_1576, EcolC_0063, EcolC_2503, EcolC_1501, EcolC_1502, EcolC_2389, EcolC_3674, EcolC_3672, EcolC_0071, EcolC_1398, EcolC_3139, EcolC_0825, EcolC_3343, EcolC_3534, EcolC_0842, EcolC_0841, EcolC_0840, rihC, EcolC_2587, EcolC_2119, EcolC_3006, EcolC_1361, EcolC_0968, EcolC_3683, EcolC_3136, EcolC_3972, EcolC_1159, EcolC_3662, EcolC_3849, EcolC_2616, EcolC_3558, EcolC_0931, EcolC_0760, EcolC_1873, EcolC_1767, EcolC_3499, EcolC_2168, EcolC_2585, EcolC_4177, EcolC_2583, EcolC_2588, EcolC_1417, EcolC_1416, EcolC_1095, EcolC_4222, EcolC_2536, EcolC_1031, EcolC_1030, EcolC_0098, EcolC_1975, EcolC_2747, EcolC_2972, EcolC_4094, EcolC_3773, EcolC_3774, EcolC_0814, EcolC_0888, EcolC_1178, EcolC_2584, EcolC_3489, xapA